MNXR134593: 4,4-dimethyl-5a-cholest-7-en-3b-ol,hydrogen-donor:oxygen

Reaction: NADH + 4alpha-carboxy-4beta-methyl-5alpha-cholest-7-ene-3beta-ol + H2O = 3beta-hydroxy-4beta-methyl-5alpha-cholest-7-ene-4alpha-carbaldehyde + O2 + NAD(+)
Not balanced or not checked.
EC numbers: 1.14.13.72 (Transferred entry: 1.14.18.9)

The same reaction in each source database:
- ModelSEED rxn03999 (4,4-dimethyl-5a-cholest-7-en-3b-ol,hydrogen-donor:oxygen; oxidoreductase (hydroxylating)): NAD + O2 + 2 H+ + 3beta-Hydroxy-4beta-methyl-5alpha-cholest-7-ene-4alpha-carbaldehyde = H2O + NADH + 3beta-Hydroxy-4beta-methyl-5alpha-cholest-7-ene-4alpha-carboxylate
